17beta-Hydroxy-2alpha-(hydroxymethyl)-5alpha-androstan-3-one
KEGG compound C15035

Properties
Formula: C20H32O3
Exact mass: 320.2351
Mol weight: 320.4663

Cross-references
CAS: 566-52-9
PubChem: 17396032
ChEBI: 79557
NIKKAJI: J2.791.761E
